One subsystem of Koduru2022 - Lactobacillus salivarius ATCC 11741 (BioModels MODEL2210190008), a genome-scale metabolic model of Ligilactobacillus salivarius DSM 20555 = ATCC 11741: 156 reactions and 102 genes (part 1 of 2).

reaction | equation | compartment | EC | gene rule | PMID
L-2-hydroxyisocaproate transport (H+ symport) | L-2-hydroxyisocaproate [cytoplasm] + H+ [cytoplasm] ⇌ L-2-hydroxyisocaproate [extracellular] + H+ [extracellular] | several | - | - | -
2-methylbutanal transport | 2-Methylbutanal [cytoplasm] ⇌ 2-Methylbutanal [extracellular] | several | - | - | -
2-methylbutanoic acid transport (H-symport) | 2-methyl butanoic acid [cytoplasm] + H+ [cytoplasm] ⇌ 2-methyl butanoic acid [extracellular] + H+ [extracellular] | several | - | - | -
2-methylbutanol transport | 2-methylbutanol [cytoplasm] ⇌ 2-methylbutanol [extracellular] | several | - | - | -
2-methylpropanoic acid transport (H-symport) | 2-methylpropanoic acid [cytoplasm] + H+ [cytoplasm] ⇌ 2-methylpropanoic acid [extracellular] + H+ [extracellular] | several | - | - | -
3-methylbutanal transport | 3-methylbutanal [cytoplasm] ⇌ 3-methylbutanal [extracellular] | several | - | - | -
3-methylbutanoic acid transport (H-symport) | 3-methylbutanoic acid [cytoplasm] + H+ [cytoplasm] ⇌ 3-methylbutanoic acid [extracellular] + H+ [extracellular] | several | - | - | -
3-methylbutanol transport | 3-methylbutanol [cytoplasm] ⇌ 3-methylbutanol [extracellular] | several | - | - | -
acetaldehyde reversible transport | Acetaldehyde [extracellular] ⇌ Acetaldehyde [cytoplasm] | several | - | - | -
N-acetylgalactosamine transport via PEP:Pyr PTS | N-Acetyl-D-galactosamine [extracellular] + Phosphoenolpyruvate [cytoplasm] → N-acetylgalactosamine 6-phosphate [cytoplasm] + Pyruvate [cytoplasm] | several | 2.7.1.69 | COBRAProtein15 [HMPREF0545_RS03695] and COBRAProtein16 [HMPREF0545_RS07040] and COBRAProtein14 [HMPREF0545_RS01735] and COBRAProtein13 [HMPREF0545_RS01730] | -
pyruvate reversible transport via proton symport | H+ [extracellular] + Pyruvate [extracellular] ⇌ H+ [cytoplasm] + Pyruvate [cytoplasm] | several | - | - | -
D mannose transport via PEP Pyr PTS | D-Mannose [extracellular] + Phosphoenolpyruvate [cytoplasm] ⇌ D-Mannose 6-phosphate [cytoplasm] + Pyruvate [cytoplasm] | several | 2.7.1.69 | COBRAProtein521 [HMPREF0545_RS06450] and (COBRAProtein520 [HMPREF0545_RS06445] or COBRAProtein522 [HMPREF0545_RS07050] or COBRAProtein15 [HMPREF0545_RS03695]) and COBRAProtein13 [HMPREF0545_RS01730] | -
N-Acetyl-D-glucosamine transport via PEP:Pyr PTS | N-Acetyl-D-glucosamine [extracellular] + Phosphoenolpyruvate [cytoplasm] → N-Acetyl-D-glucosamine 6-phosphate [cytoplasm] + Pyruvate [cytoplasm] | several | 2.7.1.69 | COBRAProtein14 [HMPREF0545_RS01735] and COBRAProtein13 [HMPREF0545_RS01730] and COBRAProtein18 [HMPREF0545_RS07045] | -
acetate transport in/out via proton symport | Acetate [extracellular] + H+ [extracellular] ⇌ Acetate [cytoplasm] + H+ [cytoplasm] | several | - | - | -
(R)-acetoin diffusion | (R)-Acetoin [extracellular] ⇌ (R)-Acetoin [cytoplasm] | several | - | - | -
adenine transport via proton symport (reversible) | Adenine [extracellular] + H+ [extracellular] ⇌ Adenine [cytoplasm] + H+ [cytoplasm] | several | - | - | -
2-Aminoethyl phosphonate (AEP) transport via ABC system | (2-Aminoethyl)phosphonate [extracellular] + ATP [cytoplasm] + H2O [cytoplasm] → (2-Aminoethyl)phosphonate [cytoplasm] + ADP [cytoplasm] + H+ [cytoplasm] + Phosphate [cytoplasm] | several | - | COBRAProtein45 [HMPREF0545_RS03325] | -
D alanine transport inout via proton symport | D-Alanine [extracellular] + H+ [extracellular] ⇌ D-Alanine [cytoplasm] + H+ [cytoplasm] | several | - | COBRAProtein55 [HMPREF0545_RS09595] | -
L alanine transport inout via proton symport | L-Alanine [extracellular] + H+ [extracellular] ⇌ L-Alanine [cytoplasm] + H+ [cytoplasm] | several | - | COBRAProtein55 [HMPREF0545_RS09595] | -
L-arginine transport in via proton symport | L-Arginine [extracellular] + H+ [extracellular] → L-Arginine [cytoplasm] + H+ [cytoplasm] | several | - | COBRAProtein67 [HMPREF0545_RS01015] | -
Arginineornithine antiporter | L-Arginine [extracellular] + L-Ornithine [cytoplasm] ⇌ L-Arginine [cytoplasm] + L-Ornithine [extracellular] | several | - | - | -
L-asparagine transport in via proton symport | L-Asparagine [extracellular] + H+ [extracellular] → L-Asparagine [cytoplasm] + H+ [cytoplasm] | several | - | - | -
L-aspartate transport in via proton symport | L-Aspartate [extracellular] + H+ [extracellular] → L-Aspartate [cytoplasm] + H+ [cytoplasm] | several | - | - | -
Biotin uptake | Biotin [extracellular] + H+ [extracellular] → Biotin [cytoplasm] + H+ [cytoplasm] | several | - | - | -
benzaldehyde transport | Benzaldehyde [cytoplasm] ⇌ Benzaldehyde [extracellular] | several | - | - | -
cellobiose transport via PEP:Pyr PTS | cellobiose [extracellular] + Phosphoenolpyruvate [cytoplasm] → 6-Phospho-beta-D-glucosyl-(1,4)-D-glucose [cytoplasm] + Pyruvate [cytoplasm] | several | 2.7.1.69 | COBRAProtein102 [HMPREF0545_RS04665] or (COBRAProtein14 [HMPREF0545_RS01735] and COBRAProtein13 [HMPREF0545_RS01730]) | -
choline transport via ABC system | ATP [cytoplasm] + Choline [extracellular] + H2O [cytoplasm] → ADP [cytoplasm] + Choline [cytoplasm] + H+ [cytoplasm] + Phosphate [cytoplasm] | several | - | COBRAProtein104 [HMPREF0545_RS07865] | -
Citrate/lactate exchange | Citrate [extracellular] + L-Lactate [cytoplasm] → Citrate [cytoplasm] + L-Lactate [extracellular] | several | - | - | -
citrate transport in/out via proton symport | Citrate [extracellular] + H+ [extracellular] ⇌ Citrate [cytoplasm] + H+ [cytoplasm] | several | - | - | -
CO2 transport out via diffusion | CO2 [extracellular] ⇌ CO2 [cytoplasm] | several | - | - | -
L-cysteine transport in via proton symport | L-Cysteine [extracellular] + H+ [extracellular] → L-Cysteine [cytoplasm] + H+ [cytoplasm] | several | - | - | -
Dihydroxyacetone transport via facilitated diffusion | Dihydroxyacetone [extracellular] ⇌ Dihydroxyacetone [cytoplasm] | several | - | COBRAProtein150 [HMPREF0545_RS07395] | -
diacetyl diffusion | Diacetyl [cytoplasm] ⇌ Diacetyl [extracellular] | several | - | - | -
deoxyribose transport in via proton symporter | Deoxyribose [extracellular] + H+ [extracellular] → Deoxyribose [cytoplasm] + H+ [cytoplasm] | several | - | - | -
ethanol transport in/out via diffusion | Ethanol [extracellular] ⇌ Ethanol [cytoplasm] | several | - | - | -
iron II transport via ABC system | ATP [cytoplasm] + Fe2+ [extracellular] + H2O [cytoplasm] → ADP [cytoplasm] + Fe2+ [cytoplasm] + H+ [cytoplasm] + Phosphate [cytoplasm] | several | - | - | -
folate transport via proton simport | Folate [extracellular] + H+ [extracellular] ⇌ Folate [cytoplasm] + H+ [cytoplasm] | several | - | - | -
formate transport in via proton symport | Formate [extracellular] + H+ [extracellular] ⇌ Formate [cytoplasm] + H+ [cytoplasm] | several | - | - | -
D-fructose transport via PEP:Pyr PTS | D-Fructose [extracellular] + Phosphoenolpyruvate [cytoplasm] → D-Fructose 1-phosphate [cytoplasm] + Pyruvate [cytoplasm] | several | 2.7.1.69 | COBRAProtein188 [HMPREF0545_RS06785] and COBRAProtein14 [HMPREF0545_RS01735] and COBRAProtein13 [HMPREF0545_RS01730] and COBRAProtein189 [HMPREF0545_RS07035] | -
L-fucose transport via proton symport | L-Fucose [extracellular] + H+ [extracellular] ⇌ L-Fucose [cytoplasm] + H+ [cytoplasm] | several | - | - | -
4-aminobutyrate transport in/out via proton symport | 4-Aminobutanoate [extracellular] + H+ [extracellular] ⇌ 4-Aminobutanoate [cytoplasm] + H+ [cytoplasm] | several | - | COBRAProtein199 [HMPREF0545_RS07855] or COBRAProtein67 [HMPREF0545_RS01015] | -
Galactitol transport via PEP:Pyr PTS | Galactitol [extracellular] + Phosphoenolpyruvate [cytoplasm] → Galactitol 1-phosphate [cytoplasm] + Pyruvate [cytoplasm] | several | 2.7.1.69 | (COBRAProtein211 [HMPREF0545_RS01165] and COBRAProtein210 [HMPREF0545_RS01160] and COBRAProtein209 [HMPREF0545_RS01155] and COBRAProtein215 [HMPREF0545_RS04030]) or (COBRAProtein214 [HMPREF0545_RS01305] and COBRAProtein213 [HMPREF0545_RS01300] and COBRAProtein212 [HMPREF0545_RS01295] and COBRAProtein14 [HMPREF0545_RS01735] and COBRAProtein13 [HMPREF0545_RS01730]) | -
D-gluconate transport via proton symport | D-Gluconate [extracellular] + H+ [extracellular] ⇌ D-Gluconate [cytoplasm] + H+ [cytoplasm] | several | - | COBRAProtein224 [HMPREF0545_RS07085] | -
D-glucose transport via PEP:Pyr PTS | D-Glucose [extracellular] + Phosphoenolpyruvate [cytoplasm] → D-Glucose 6-phosphate [cytoplasm] + Pyruvate [cytoplasm] | several | 2.7.1.69 | COBRAProtein14 [HMPREF0545_RS01735] and COBRAProtein13 [HMPREF0545_RS01730] | -
L-glutamine transport via ABC system | ATP [cytoplasm] + L-Glutamine [extracellular] + H2O [cytoplasm] → ADP [cytoplasm] + L-Glutamine [cytoplasm] + H+ [cytoplasm] + Phosphate [cytoplasm] | several | 3.6.3.21 | (COBRAProtein239 [HMPREF0545_RS09080] and COBRAProtein45 [HMPREF0545_RS03325]) or (COBRAProtein231 [HMPREF0545_RS05340] and COBRAProtein232 [HMPREF0545_RS05345] and COBRAProtein233 [HMPREF0545_RS05350]) or (COBRAProtein104 [HMPREF0545_RS07865] and COBRAProtein234 [HMPREF0545_RS07860]) or (COBRAProtein235 [HMPREF0545_RS08335] and COBRAProtein236 [HMPREF0545_RS08340] and COBRAProtein237 [HMPREF0545_RS08345] and COBRAProtein238 [HMPREF0545_RS08350]) | -
L glutamate transport via ABC system | ATP [cytoplasm] + L-Glutamate [extracellular] + H2O [cytoplasm] → ADP [cytoplasm] + L-Glutamate [cytoplasm] + H+ [cytoplasm] + Phosphate [cytoplasm] | several | 3.6.3.21 | COBRAProtein246 [HMPREF0545_RS03320] or COBRAProtein104 [HMPREF0545_RS07865] | -
L-glutamate transport in via proton symport | L-Glutamate [extracellular] + H+ [extracellular] → L-Glutamate [cytoplasm] + H+ [cytoplasm] | several | - | COBRAProtein250 [HMPREF0545_RS05750] | -
glycine betaine transport via ABC system | ATP [cytoplasm] + Glycine betaine [extracellular] + H2O [cytoplasm] → ADP [cytoplasm] + Glycine betaine [cytoplasm] + H+ [cytoplasm] + Phosphate [cytoplasm] | several | - | COBRAProtein104 [HMPREF0545_RS07865] | -
betaine (glycine betaine) transport in/out via proton symport | Glycine betaine [extracellular] + H+ [extracellular] ⇌ Glycine betaine [cytoplasm] + H+ [cytoplasm] | several | - | - | -
glycolate transport via proton symport | Glycolate [extracellular] + H+ [extracellular] ⇌ Glycolate [cytoplasm] + H+ [cytoplasm] | several | - | - | -
glycerol transport via uniport (facilitated diffusion) | Glycerol [extracellular] ⇌ Glycerol [cytoplasm] | several | - | COBRAProtein150 [HMPREF0545_RS07395] or COBRAProtein253 [HMPREF0545_RS02750] or COBRAProtein254 [HMPREF0545_RS06545] | -
glycine transport inout via proton symport | Glycine [extracellular] + H+ [extracellular] ⇌ Glycine [cytoplasm] + H+ [cytoplasm] | several | - | COBRAProtein55 [HMPREF0545_RS09595] | -
guanine transport in via proton symport | Guanine [extracellular] + H+ [extracellular] → Guanine [cytoplasm] + H+ [cytoplasm] | several | - | COBRAProtein267 [HMPREF0545_RS01965] | -
H2O transport via diffusion | H2O [extracellular] ⇌ H2O [cytoplasm] | several | - | - | -
L-histidine transport in via proton symport | H+ [extracellular] + L-Histidine [extracellular] → H+ [cytoplasm] + L-Histidine [cytoplasm] | several | - | - | -
hypoxanthine transport in via proton symport | H+ [extracellular] + Hypoxanthine [extracellular] → H+ [cytoplasm] + Hypoxanthine [cytoplasm] | several | - | COBRAProtein267 [HMPREF0545_RS01965] | -
L-isoleucine transport via ABC system | ATP [cytoplasm] + H2O [cytoplasm] + L-Isoleucine [extracellular] → ADP [cytoplasm] + H+ [cytoplasm] + L-Isoleucine [cytoplasm] + Phosphate [cytoplasm] | several | - | COBRAProtein45 [HMPREF0545_RS03325] and COBRAProtein104 [HMPREF0545_RS07865] | -
L-isoeucine transport in/out via proton symport | H+ [extracellular] + L-Isoleucine [extracellular] ⇌ H+ [cytoplasm] + L-Isoleucine [cytoplasm] | several | - | COBRAProtein281 [HMPREF0545_RS08130] or COBRAProtein280 [HMPREF0545_RS07365] or COBRAProtein278 [HMPREF0545_RS07315] or COBRAProtein279 [HMPREF0545_RS07320] | -
lactose transport in/out via proton symport | H+ [extracellular] + Lactose [extracellular] ⇌ H+ [cytoplasm] + Lactose [cytoplasm] | several | - | COBRAProtein288 [HMPREF0545_RS01785] | -
L-leucine transport via ABC system | ATP [cytoplasm] + H2O [cytoplasm] + L-Leucine [extracellular] → ADP [cytoplasm] + H+ [cytoplasm] + L-Leucine [cytoplasm] + Phosphate [cytoplasm] | several | - | COBRAProtein45 [HMPREF0545_RS03325] and COBRAProtein104 [HMPREF0545_RS07865] | -
L-leucine transport in/out via proton symport | H+ [extracellular] + L-Leucine [extracellular] ⇌ H+ [cytoplasm] + L-Leucine [cytoplasm] | several | - | COBRAProtein281 [HMPREF0545_RS08130] or COBRAProtein280 [HMPREF0545_RS07365] or COBRAProtein278 [HMPREF0545_RS07315] or COBRAProtein279 [HMPREF0545_RS07320] | -
L-lactate reversible transport via proton symport | H+ [cytoplasm] + L-Lactate [cytoplasm] → H+ [extracellular] + L-Lactate [extracellular] | several | - | - | -
L-lysine transport in/out via proton symport | H+ [extracellular] + L-Lysine [extracellular] ⇌ H+ [cytoplasm] + L-Lysine [cytoplasm] | several | - | COBRAProtein297 [HMPREF0545_RS06900] | -
Malate/Lactate exchange | L-Lactate [cytoplasm] + L-Malate [extracellular] → L-Lactate [extracellular] + L-Malate [cytoplasm] | several | 4.1.1.101 | COBRAProtein301 [HMPREF0545_RS06240] or COBRAProtein302 [HMPREF0545_RS09325] | -
malate symporter | H+ [extracellular] + L-Malate [extracellular] → H+ [cytoplasm] + L-Malate [cytoplasm] | several | - | COBRAProtein301 [HMPREF0545_RS06240] | -
maltose transport via ABC system | ATP [cytoplasm] + H2O [cytoplasm] + Maltose [extracellular] → ADP [cytoplasm] + H+ [cytoplasm] + Maltose [cytoplasm] + Phosphate [cytoplasm] | several | 3.6.3.19 | - | -
melibiose transport in via symport | H+ [extracellular] + Melibiose [extracellular] → H+ [cytoplasm] + Melibiose [cytoplasm] | several | - | COBRAProtein288 [HMPREF0545_RS01785] | -
Methional transport | Methional [cytoplasm] ⇌ Methional [extracellular] | several | - | - | -
L-methionine transport in via proton symport | H+ [extracellular] + L-Methionine [extracellular] → H+ [cytoplasm] + L-Methionine [cytoplasm] | several | - | - | -
manganese transport via ABC system | ATP [cytoplasm] + H2O [cytoplasm] + Mn2+ [extracellular] → ADP [cytoplasm] + H+ [cytoplasm] + Mn2+ [cytoplasm] + Phosphate [cytoplasm] | several | 3.6.3.35 | COBRAProtein318 [HMPREF0545_RS07540] or COBRAProtein319 [HMPREF0545_RS07595] or COBRAProtein320 [HMPREF0545_RS07605] or COBRAProtein317 [HMPREF0545_RS02810] | -
Nicotinic acid uptake | Nicotinate [extracellular] → Nicotinate [cytoplasm] | several | - | - | -
ammonia transport via diffusion | Ammonium [extracellular] ⇌ Ammonium [cytoplasm] | several | - | COBRAProtein335 [HMPREF0545_RS02205] | -
nitrite transport out via proton antiport | H+ [extracellular] + Nitrite [cytoplasm] → H+ [cytoplasm] + Nitrite [extracellular] | several | - | - | -
nitrate transport via ABC system | ATP [cytoplasm] + H2O [cytoplasm] + Nitrate [extracellular] → ADP [cytoplasm] + H+ [cytoplasm] + Nitrate [cytoplasm] + Phosphate [cytoplasm] | several | - | COBRAProtein232 [HMPREF0545_RS05345] | -
O2 transport in via diffusion | O2 [extracellular] ⇌ O2 [cytoplasm] | several | - | - | -
Orotic acid transport in/out via proton symporter | H+ [extracellular] + Orotate [extracellular] ⇌ H+ [cytoplasm] + Orotate [cytoplasm] | several | - | - | -
para aminobenzoic acid transport | 4-Aminobenzoate [extracellular] ⇌ 4-Aminobenzoate [cytoplasm] | several | - | - | -
phenylacetaldehyde transport | Phenylacetaldehyde [cytoplasm] ⇌ Phenylacetaldehyde [extracellular] | several | - | - | -
pyridoxin transport via proton symport | H+ [extracellular] + Pyridoxine [extracellular] → H+ [cytoplasm] + Pyridoxine [cytoplasm] | several | - | - | -
phenylethylalcohol transport | Phenylethyl alcohol [cytoplasm] ⇌ Phenylethyl alcohol [extracellular] | several | - | - | -
Phenol transport | Phenol [cytoplasm] ⇌ Phenol [extracellular] | several | - | - | -
L-phenylalanine transport in/out via proton symport | H+ [extracellular] + L-Phenylalanine [extracellular] ⇌ H+ [cytoplasm] + L-Phenylalanine [cytoplasm] | several | - | - | -

Subsystem: Transport reactions